The SARS-CoV-2 ORF7b Viroporin (ORF7b Viroporin) Family (TC 1.A.127)

Transporter Classification Database family. Class 1: Channels/Pores; subclass 1.A: α-Type Channels.

The SARS-CoV-2 ORF7b Viroporin (ORF7b Viroporin) Family The dire need for COVID-19 treatments has inspired strategies of repurposing approved drugs. Amantadine has been suggested as a candidate, and cellular as well as clinical studies have indicated beneficial effects of this drug. Toft-Bertelsen et al. 2021 demonstrated that amantadine and hexamethylene-amiloride (HMA), but not rimantadine, block the ion channel activity of Protein E from SARS-CoV-2, a conserved viroporin among coronaviruses. They bind to Protein E as evaluated by solution NMR and molecular dynamics simulations. They identified two novel viroporins of SARS-CoV-2; ORF7b and ORF10, by showing ion channel activity in an X. laevis oocyte expression system. Amantadine also blocks the ion channel activity of ORF10. A screen of known viroporin inhibitors on Protein E, ORF7b, ORF10 and Protein 3a from SARS-CoV-2 revealed inhibition of Protein E and ORF7b by emodin and xanthene, the latter also blocking Protein 3a. This illustrates a general potential of well-known ion channel blockers against SARS-CoV-2 and specifically a dual molecular basis for the promising effects of amantadine in COVID-19 treatment. Amantadine could be a novel, cheap, readily available and effective way to treat COVID-19 (Toft-Bertelsen et al. 2021). The protein members of this family are all small (40 - 60 aas in length) with a single TMS. They do not show appreciable sequence similarity with other proteins in TCDB as of 1/2022. Amantadine has potential for the treatment of COVID-19 because it inhibits viroporin ion channels encoded by SARS-CoV-2(Toft-Bertelsen et al. 2021). SARS-CoV-2 accessory protein 7b forms homotetramers in detergent (Surya et al. 2022).